Possible Drosophila melanogaster genes, matched automatically to the figure's text: Ddc, yellow-f, yellow-f2

Caption: Enzymes are indicated in red. In this representation, black melanin is considered as Dopamine-melanin (see text for experimental justification) and the alternative pathway mentioned by several authors leading to Dopa-melanin is represented in grey. NβAD: N-β-Alanine-Dopamine.
Paper: Modulation of yellow expression contributes to thermal plasticity of female abdominal pigmentation in Drosophila melanogaster. Jean-Michel Gibert, et al. Sci Rep. 2017;7:43370. PMC5322495, F2
Pathway figure: Modulation of yellow expression contributes to thermal plasticity of female abdominal pigmentation in Drosophila melanogaster
